EC 3.4.22.25, glycyl endopeptidase (SABIO-RK enzyme)
Other names: papaya peptidase B; papaya proteinase IV; glycine-specific proteinase; chymopapain; Papaya proteinase 4; PPIV; chymopapain M
Class: Hydrolases > Acting on peptide bonds (peptide hydrolases) > Cysteine endopeptidases

Reactions measured:
- H2O + t-Butyloxycarbonyl-Ala-Ala-Gly-p-nitroanilide <-> 4-Nitroaniline + t-Butyloxycarbonyl-Ala-Ala-Gly